Curated chemical-gene interactions, Comparative Toxicogenomics Database
Organism: Homo sapiens

Interactions in context:
- the compound inhibits the reaction [cyclohexyl methylphosphonofluoridate binds to and results in decreased activity of ACHE protein] (PMID 22975155)
- the compound inhibits the reaction [Paraoxon binds to and results in decreased activity of ACHE protein] (PMID 22975155)
- the compound inhibits the reaction [Sarin binds to and results in decreased activity of ACHE protein] (PMID 22975155)
- the compound inhibits the reaction [tabun binds to and results in decreased activity of ACHE protein] (PMID 22975155)
- the compound inhibits the reaction [tabun results in decreased activity of ACHE protein] (PMID 22960624, 23111374)
- the compound inhibits the reaction [VX-agent binds to and results in decreased activity of ACHE protein] (PMID 22975155)
- the compound inhibits the reaction [VX-agent results in decreased activity of ACHE protein] (PMID 23073172, 23111374)
- the compound inhibits the reaction [tabun results in decreased activity of BCHE protein] (PMID 22960624)

Compound: Cholinesterase Reactivators (MeSH D002801)
